Crosstalk between nucleocytoplasmic trafficking and the innate immune response to viral infection
Crosstalk between nucleocytoplasmic trafficking and the innate immune response to viral infection. Qingtang Shen, et al. J Biol Chem. 2021 Jul;297(1):100856. PMC8254040, F1

Schematic representation of the nuclear pore complex and the nuclear import and export cycles.A, the nuclear pore complex is embedded into the nuclear envelope and composed of nucleoporins (Nups) that are structurally arranged into the inner ring, cytoplasmic and nuclear rings, cytoplasmic filaments, and nuclear basket. Within the lumen of the nuclear envelope, a circular scaffold known as the luminal ring surrounds the nuclear pore complex. The central channel of the pore is lined with Nups that contain phenylalanine–glycine repeats (FG-Nups). B, the movement of macromolecules and complexes across the nuclear envelope is facilitated by nuclear transport receptors. In the canonical nuclear import pathway, a cargo is recognized by nuclear import receptors importin-α (imp-α) and importin-β (imp-β) and is ferried across the pore. Once in the nucleus, the binding of Ran-GTP to importin-β causes the disassembly of the import complex and releases the cargo. Importin-β bound to Ran-GTP is transported back to the cytoplasm, whereas importin-α is recycled by CAS protein (also known as exportin2). GTP hydrolysis of Ran releases importin-β for the next round of import. For nuclear export, a cargo with nuclear export signal is usually bound by CRM1 (also known as exportin1). After the export complex enters the cytoplasm, Ran-GTP is hydrolyzed to Ran-GDP, and this promotes dissociation of the complex. The export of mRNAs is different from that of proteins because mRNAs are bound by many proteins in the form of messenger ribonucleoprotein (mRNP) complexes. mRNA export requires the nuclear transport receptor NXF1/NXT1 (also known as TAP/p15). Following the completion of export, the mRNP undergoes remodeling events where the transport receptors and many bound proteins are removed, whereas other protein factors such as ribosomes join. CAS, cellular apoptosis susceptibility; CRM1, chromosomal maintenance 1; imp-α, importin-α; imp-β, importin-β; mRNP, messenger ribonucleoprotein; NXF1, nuclear RNA export factor 1; NXT1, nuclear transport factor 2-like export factor 1.

Possible Homo sapiens genes, matched automatically to the figure's text: RAN, GLE1, NUP214, RAE1, NUP98, NUP88, NUP62, NXF1, NUP107, NUP133, NUP160, NUP85, SEC13, NUP37, NUP43, NDC1, NUP205, NUP188, NUP155, NUP58, NUP54, NUP153, NUP50, TPR, NXT1, NUP93, NUP35, POM121
Possible Mus musculus genes, matched automatically to the figure's text: Ran, Gle1, Nup214, Rae1, Nup98, Nup88, Nup62, Nxf1, Nup107, Nup133, Nup160, Nup85, Sec13, Nup37, Nup43, Ndc1, Nup205, Nup188, Nup155, Nup58, Nup54, Nup153, Nup50, Tpr, Nxt1, Nup93, Nup35, Pom121
